# CHRNB1
Organism: Homo sapiens
Identifier: P11230
Protein name: Acetylcholine receptor subunit beta

Regulation collected from pathway and interaction resources:
ABL1 (Tyrosine-protein kinase ABL1) activates CHRNB1 [SPIKE; PMID 15340048, 20841568]
Signalling regulators without a cited paper, each acts on CHRNB1: SLURP1, SLURP2 [CellChatDB]
AR (Androgen receptor) regulates transcription of CHRNB1 [HTRIdb; PMID 20610535]
HIF1A (Hypoxia-inducible factor 1-alpha) regulates transcription of CHRNB1 [HTRIdb; PMID 19828020]
MYC (Myc proto-oncogene protein) induces transcription of CHRNB1 [DoRothEA-A, HTRI, HTRIdb, RegNetwork, TRED, DoRothEA confidence A; PMID 12695333]
Binding partners, no direction known: COPS6 [HPRD, SPIKE; PMID 16169070]

Intercellular roles and location: cell surface, extracellular, ion channel, plasma membrane, receptor, transmembrane, transporter